# Kv4.2-DPPX-KChIP channel complex

Organism: Rattus norvegicus
Source: CORUM
Cell line: cerebellar membranes
Purification: anti bait coimmunoprecipitation
Reference: PMID 12575952

DPPX facilitates the intracellular trafficking of Kv4 proteins and drastically increases the surface expression of Kv4 channels. Since the authors did not specify Kv channel-interacting protein, we used subunit Kcnip1 (Kchip1)

Subunits (3):
- Dpp6 (dipeptidyl peptidase like 6): Dipeptidyl aminopeptidase-like protein 6
- Kcnd2 (potassium voltage-gated channel subfamily D member 2): Potassium voltage-gated channel subfamily D member 2
- Kcnip1 (potassium voltage-gated channel interacting protein 1): Kv channel-interacting protein 1

Functions: intracellular protein transport; protein targeting; protein transport; cation transmembrane transporter activity; cation transport; ion channel activity; action potential; neuronal action potential propagation; neuronal action potential; plasma membrane
